Reaction: 3(S)-hydroxy-11-cis-eicosenoyl-CoA + NADP(+) = 3-oxo-(11Z)-eicosenoyl-CoA + H(+) + NADPH
Mass and charge balanced.
Compounds:
- 3(S)-hydroxy-11-cis-eicosenoyl-CoA (MNXM163172; biggM:CE5148), C41H68N7O18P3S, charge -4, SMILES CCCCCCCC/C=C\CCCCCCCC(O)CC(=O)SCCNC(=O)CCNC(=O)C(O)C(C)(C)COP(=O)([O-])OP(=O)([O-])OCC1O[C@H](N2C=NC3=C2N=CN=C3N)C(O)C1OP(=O)([O-])[O-]
- NADP(+) (MNXM5; chebi:58349), C21H25N7O17P3, charge -3, SMILES NC(=O)C1=CC=C[N+]([C@@H]2O[C@H](COP(=O)([O-])OP(=O)([O-])OC[C@H]3O[C@@H](N4C=NC5=C4N=CN=C5N)[C@H](OP(=O)([O-])[O-])[C@@H]3O)[C@@H](O)[C@H]2O)=C1
- 3-oxo-(11Z)-eicosenoyl-CoA (MNXM163188; chebi:74011), C41H66N7O18P3S, charge -4, SMILES CCCCCCCC/C=C\CCCCCCCC(=O)CC(=O)SCCNC(=O)CCNC(=O)[C@H](O)C(C)(C)COP(=O)([O-])OP(=O)([O-])OC[C@H]1O[C@@H](N2C=NC3=C2N=CN=C3N)[C@H](O)[C@@H]1OP(=O)([O-])[O-]
- H(+) (MNXM1; mnx:PROTON), H, charge 1, SMILES [H+]
- NADPH (MNXM738702; chebi:57783), C21H26N7O17P3, charge -4, SMILES NC(=O)C1=CN([C@@H]2O[C@H](COP(=O)([O-])OP(=O)([O-])OC[C@H]3O[C@@H](N4C=NC5=C4N=CN=C5N)[C@H](OP(=O)([O-])[O-])[C@@H]3O)[C@@H](O)[C@H]2O)C=CC1

The same reaction in each source database:
- BiGG: Nicotinamide adenine dinucleotide phosphate + 3(S)-hydroxy-11-cis-eicosenoyl-CoA = H+ + Nicotinamide adenine dinucleotide phosphate - reduced + 3-oxo-11-cis-eicosenoyl-CoA

Names: RE3227

Source identifiers: BiGG RE3227C, BiGG RE3227R
MetaNetX MNXR103833
